FN3K (fructosamine 3 kinase)
Signalling relations curated in SPIKE. Organism: Homo sapiens.

Interacts with: ALK (Y2H) [PMID 17145710]